EC 2.3.1.B43: protein-lysine desuccinylase (NAD+) (BRENDA) (part 6 of 6)

Fiorentino, F.; Castiello, C.; Mai, A.; Rotili, D. Therapeutic potential and activity modulation of the protein lysine deacylase sirtuin 5 (2022), J. Med. Chem., 65, 9580-9606.
Organisms: Homo sapiens, Mus musculus
Expression: down-regulated (SIRT5 expression is downregulated in human pancreatic ductal adenocarcinoma tissues. Activation of AMP-activated protein kinase (AMPK) causes SIRT5 downregulation) [Homo sapiens]; down-regulated (SIRT5 expression is downregulated in murine pancreatic tumors) [Mus musculus]; up-regulated (increased SIRT5 expression in human breast tumors is correlated with poor prognosis for patients) [Homo sapiens]
Localisation: cytosol [Homo sapiens, Mus musculus]; mitochondrion (mitochondrial matrix) [Homo sapiens, Mus musculus]; nucleus [Homo sapiens, Mus musculus]; peroxisome [Homo sapiens, Mus musculus]
Source tissue: adipose tissue [Homo sapiens]; brain [Homo sapiens]; heart [Homo sapiens]; kidney [Homo sapiens]; liver [Homo sapiens]; muscle [Homo sapiens]; pancreatic ductal adenocarcinoma cell [Homo sapiens]; testis [Homo sapiens]
Names used: SIRT5 [Homo sapiens, Mus musculus]; sirtuin 5 [Homo sapiens, Mus musculus]

Ren, Z.; Dong, X.; Guan, L.; Yang, L.; Liu, C.; Cai, X.; Hu, H.; Lv, Z.; Liu, H.; Zheng, L.; Huang, J.; Wilson, R.A.; Chen, X.L. Sirt5-mediated lysine desuccinylation regulates oxidative stress adaptation in Magnaporthe oryzae during host intracellular infection (2024), New Phytol., 242, 1257-1274.
Organisms: Pyricularia oryzae
Natural substrates and products: [glutathione peroxidase Hyr1]-N6-succinyl-L-lysine + NAD+ + H2O -> [glutathione peroxidase Hyr1]-L-lysine + 2''-O-succinyl-ADP-D-ribose + nicotinamide (Sirt5 desuccinylates glutathione peroxidase Hyr1 to activate its enzyme activity, likely by affecting proper folding); [thioredoxin Trx2]-N6-succinyl-L-lysine + NAD+ + H2O -> [thioredoxin Trx2]-L-lysine + 2''-O-succinyl-ADP-D-ribose + nicotinamide (Sirt5 desuccinylates thioredoxin Trx2 to activate its enzyme activity, likely by affecting proper folding)
Substrates and products: [COA6]-N6-succinyl-L-lysine + NAD+ + H2O -> [COA6]-L-lysine + 2''-O-succinyl-ADP-D-ribose + nicotinamide; [COX12]-N6-succinyl-L-lysine + NAD+ + H2O -> [COX12]-L-lysine + 2''-O-succinyl-ADP-D-ribose + nicotinamide; [COX5A]-N6-succinyl-L-lysine + NAD+ + H2O -> [COX5A]-L-lysine + 2''-O-succinyl-ADP-D-ribose + nicotinamide; [COX5B]-N6-succinyl-L-lysine + NAD+ + H2O -> [COX5B]-L-lysine + 2''-O-succinyl-ADP-D-ribose + nicotinamide; [glutathione peroxidase Hyr1]-N6-succinyl-L-lysine + NAD+ + H2O -> [glutathione peroxidase Hyr1]-L-lysine + 2''-O-succinyl-ADP-D-ribose + nicotinamide; [Ndufa2]-N6-succinyl-L-lysine + NAD+ + H2O -> [Ndufa2]-L-lysine + 2''-O-succinyl-ADP-D-ribose + nicotinamide; [Ndufa8]-N6-succinyl-L-lysine + NAD+ + H2O -> [Ndufa8]-L-lysine + 2''-O-succinyl-ADP-D-ribose + nicotinamide; [Ndufs4]-N6-succinyl-L-lysine + NAD+ + H2O -> [Ndufs4]-L-lysine + 2''-O-succinyl-ADP-D-ribose + nicotinamide; [Ndufs6]-N6-succinyl-L-lysine + NAD+ + H2O -> [Ndufs6]-L-lysine + 2''-O-succinyl-ADP-D-ribose + nicotinamide; [thioredoxin Trx2]-N6-succinyl-L-lysine + NAD+ + H2O -> [thioredoxin Trx2]-L-lysine + 2''-O-succinyl-ADP-D-ribose + nicotinamide
Function: malfunction (deletion of SIRT5 results in hypersuccinylation of detoxification-related enzymes, and significant reduction in NADPH:NADP+ and GSH:GSSG ratios, disrupting redox balance and impeding invasive growth); physiological function (the desuccinylase is important for virulence via adaptation to host oxidative stress. Importance of Sirt5-mediated desuccinylation in controlling fungal process required for detoxifying host ROS during Pyricularia oryzae infection. Sirt5 desuccinylates thioredoxin Trx2 and glutathione peroxidase Hyr1 to activate their enzyme activity, likely by affecting proper folding)
Localisation: mitochondrion
Source tissue: conidium; hypha
Names used: SIRT5

Wang, T.; Tan, G.; Jiang, M.; Liu, G.; Li, W.; Qing, X. SIRT5 inhibits glycolysis and nasal type extranodal NK/T cell lymphoma cell proliferation by catalyzing the desuccinylation of glucose-6-phosphate isomerase (2025), Transl. Oncol., 51, 102215.
Organisms: Homo sapiens, Mus musculus
Protein: SIRT5 (Q9NXA8) [Homo sapiens]; Sirt5 (Q8K2C6) [Mus musculus]
Natural substrates and products: [glucose-6-phosphate isomerase]-N6-succinyl-L-lysine + NAD+ + H2O -> [glucose-6-phosphate isomerase]-L-lysine + 2''-O-succinyl-ADP-D-ribose + nicotinamide [Homo sapiens, Mus musculus]
Function: drug target (SIRT5 inhibits glycolysis via catalyzing the desuccinylation of glycolytic enzyme glucose-6-phosphate isomerase, thereby repressing extranodal natural killer/T-cell lymphoma, nasal type (ENKTL) cell proliferation and tumor growth. As SIRT5 serves as a tumor suppressor in ENKTL, it may be a promising molecular target in therapy strategy) [Homo sapiens]; physiological function (SIRT5 inhibits glycolysis via catalyzing the desuccinylation of glycolytic enzyme glucose-6-phosphate isomerase, thereby repressing extranodal natural killer/T-cell lymphoma, nasal type (ENKTL) cell proliferation and tumor growth. As SIRT5 serves as a tumor suppressor in ENKTL, it may be a promising molecular target in therapy strategy) [Homo sapiens, Mus musculus]
Expression: down-regulated (downregulated in the extranodal natural killer/T-cell lymphoma) [Homo sapiens, Mus musculus]
Source tissue: natural killer cell line [Homo sapiens, Mus musculus]
Names used: SIRT5 [Homo sapiens, Mus musculus]